Maltose degradation in Bacillus subtilis (strain 168)

Class: Glycan degradation

Member: Maltose phosphorylase, gene mdxK (BSU34570), UniProt O06993, EC 2.4.1.8
  D-maltose + phosphate = beta-D-glucose 1-phosphate + D-glucose [RHEA:21116]
  Function: Catalyzes the phosphorolysis of maltose, leading to the formation of glucose and glucose 1-P.
